a 3-oxodecanoyl-[acp domain within a fatty acid synthase] (cpd48491) in ModelSEED biochemistry

formula C24H42N3O10PR2S, charge 0; SMILES *[NH2+][C@@H](COP(=O)([O-])OCC(C)(C)[C@@H](O)C(=O)NCCC(=O)NCCSC(=O)CC(=O)CCCCCCC)C(*)=O

MetaCyc 3-oxo-decanoyl-TYPE-I-FAS-ACPs

Formed in:
- H+ + Malonyl-CoA + an octanoyl-[acp domain within a fatty acid synthase] <=> CoA + CO2 + a 3-oxodecanoyl-[acp domain within a fatty acid synthase] (rxn57845)
- NADP + a (3R)-3-hydroxydecanoyl-[acp domain within a fatty acid synthase] <=> NADPH + H+ + a 3-oxodecanoyl-[acp domain within a fatty acid synthase] (rxn58121)